Organism: Neurospora crassa (strain ATCC 24698 / 74-OR23-1A / CBS 708.71 / DSM 1257 / FGSC 987)

Sub-pathway: geranylgeranyl diphosphate from farnesyl diphosphate and isopentenyl diphosphate
Step 1 of 1: Geranylgeranyl pyrophosphate synthase, gene al-3, UniProt P24322, EC 2.5.1.-, 2.5.1.1, 2.5.1.29, 2.5.1.10
  isopentenyl diphosphate + dimethylallyl diphosphate = (2E)-geranyl diphosphate + diphosphate [RHEA:22408]
  isopentenyl diphosphate + (2E)-geranyl diphosphate = (2E,6E)-farnesyl diphosphate + diphosphate [RHEA:19361]
  isopentenyl diphosphate + (2E,6E)-farnesyl diphosphate = (2E,6E,10E)-geranylgeranyl diphosphate + diphosphate [RHEA:17653]
  Cofactors: Mg(2+)
  Location: Cytoplasm
  Function: Catalyzes the trans-addition of the three molecules of IPP onto DMAPP to form geranylgeranyl pyrophosphate.

Pathway: geranylgeranyl diphosphate biosynthesis (isoprenoid biosynthesis) in Neurospora crassa (strain ATCC 24698 / 74-OR23-1A / CBS 708.71 / DSM 1257 / FGSC 987).
